Decreased, Triiodothyronine (T3) leads to Altered, retinal layer structure
Key event relationship 2373, AOP-Wiki
Upstream event: Decreased, Triiodothyronine (T3)
Downstream event: Altered, retinal layer structure

Taxa (evidence): zebrafish (high)
Life stages: Embryo (high), Larvae (high)
Sex: Unspecific (moderate)

Part of:
- Thyroperoxidase inhibition leading to altered visual function via altered retinal layer structure (AOP 363)

Description:
Although the exact mechanisms need further investigation, studies show that thyroid hormones (THs) are required for healthy eye development in vertebrates (Wester et al. 1990, Suliman & Novales Flamarique 2013, Deveau et al., 2019) and it has been described that retinal development, photoreceptor differentiation and colour vision are directly regulated by THs. Not only in zebrafish (Bertrand et al. 2007), but also in mice (Ng et al. 2010) and chickens (Trimarchi et al. 2008), THs are directly linked to the transcription of essential visual opsins and the differentiation of retinal cells, as well as the overall structure of the retina, which is essential for proper visual functioning. Therefore, decreased triidothyronine (T3) levels during eye development are likely to lead to structural and morphological alterations of the retina. The site of decreased T3 in this case is the retinal layers.

Biological plausibility:
THs, TH receptors, and deiodinase (DIO) enzymes are important for eye and retinal development in vertebrates. Dio enzymes activate and inactivate THs, consequently playing a central role in regulating TH levels in target tissues. In zebrafish, TH receptors and dio enzymes have been localized in the retina from 24 hpf onwards, probably regulating the differentiation of retinal structures and photoreceptors (Gan et al. (2010), Duval, M. G., & Allison, W. T. (2018)). It is known from amphibians that when TH levels start to rise at the beginning of metamorphosis, the morphology of the eyes starts changing (Fini et al. 2012). In chicken, the developing eye shows a dynamic expression pattern of Deiodinase 2 (DIO2) and Deiodinase 3 (DIO3), probably regulating photoreceptor differentiation and cornea development (reviewed by Darras 2015).

Empirical evidence:
There is ample evidence that reduced THs have an influence on development of the retinal layer structure in fish and other vertebrates. Although the assumed site of T3 decrease is assumed to be in the retinal layers itself, most fish early life stage studies only quantify whole body T3 levels which does not allow for making the distinction between systemic and local T3 levels.
Evidence from exposure to PTU, 6-n-propylthouracil, a classic positive control for inhibition of TPO responsible for TH synthesis:
- Reduced whole body T4 and T3 levels at 14, 21 and 32 days post fertilization (dpf) were observed after exposure of zebrafish to 111 mg/L PTU (Stinckens et al., 2020). Exposure to 37 mg/L PTU reduced T4 levels at 14, 21 and 32 dpf and significantly reduced T3 levels at 32 dpf, while the more limited decrease of T3 levels at 14 and 21 dpf was not statistically significant (Stinckens et al., 2020). Schmidt and Braunbeck (2011) also showed reduced T4 levels in juvenile zebrafish exposed to PTU for 5 weeks. PTU was also shown to reduce T4 levels already at 72 and 120 hours post fertilization (Walter et al., 2019). T3 levels tended to decrease at 72 and 120 hpf but these changes were not significant. Exposures were always continuous and started immediately after fertilization.
- Baumann et al. (2016) described alterations in retinal structure, pigmentation and eye size in 5 day old zebrafish embryos after exposure to PTU. Exposures to 100 and 250 mg/L PTU reduced retinal pigment epithelial diameter and exposure to 250 mg/L increased the grey value of the pigment layer which is a measure of decreased pigmentation.
- Gan et al. (2010) showed that thyroid hormones accelerate opsin expression in differentiating cones and induce the opsin switch, a shift from expression of UV opsin to blue opsin, in differentiated single cones in salmonids. Using in situ hybridization, they characterized the spatiotemporal dynamics of opsin expression and switching in embryos treated with exogenous TH or PTU. The results show that PTU repressed the opsin switch. THs are required for opsin switching in the retina of salmonid fishes.
Evidence from exposure to methimazole, a model thyroperoxidase inhibitor:
- Methimazole was shown to reduce whole body T4 and T3 levels at 14, 21 and 32 days post fertilization after exposure of zebrafish to 50 and 100 mg/L (Stinckens et al., 2020). Exposures were always continuous and started immediately after fertilization.
- Komoike et al. (2013) exposed zebrafish embryos to 10 mM methimazole and observed moderately disrupted retinal structure with apoptosis of retinal cells already at 48 hpf and more severely disrupted retinal structure at 72 hpf. Major gaps and malformations of the retinal structure occurred at 72 hpf. The observed retinal anomalous morphologies have a direct analogy to the congenital anomalies observed in children exposed to methimazole in utero.
- Reider and Connaughton (2014) exposed zebrafish embryos to methimazole until 66, 70 or 72 hpf and analysed the retina at 72 hpf. The thickness of the ganglion cell layer (GCL) was decreased in embryos exposed to MMI until 66 hpf compared to controls. An increase in GCL thickness was observed in embryos exposed until 70 hpf, and normal thickness was observed in embryos exposed until 72 hpf. Although the impact of the exposure windows cannot be entirely explained, this confirms the relation between reduced T3 and altered retinal structure.
Evidence from other chemical exposures:
- Baumann et al. (2016): After exposure to 200 and 300 μg/L TBBPA, a compound with several mechanisms including a direct interaction with the TH receptor and binding to the TH binding protein transthyretin, grey values were increased at 5 dpf indicative of reduced pigmentation in the eyes. There were no significant effects on the retinal pigment epithelium diameter. Experiments from Zhu et al. (2018) and Yu et al. (2021) confirm a reduction in T3 levels in both the larvae and embryos (whole body) after exposure to 300 μg/L TBBPA and the locomotor activity of larval offspring was significantly reduced.
- Besson et al. (2020) used treatment with NH3 to highlight the role that THs play in retinal development in metamorphosing convict surgeonfish. They analysed different cell segments, types, and layers of the retina, such as (i) the densities of photoreceptor external segments (perceiving light signals), (ii) photoreceptor nuclei, (iii) bipolar cells (which integrate the synaptic signals originating from the photoreceptors), and (iv) ganglion cells (which integrate signals from bipolar cells and create action potential toward the optic nerve). They investigated the role of THs in the development of these sensory structures by injecting fish daily from d0 to d5 with NH3 (10−6 M), a TH antagonist, to achieve TH signal disruption. NH3 prevents the binding of TH such as T3 to TR, therefore impairing the binding of transcriptional coactivators to TR, which therefore remain in an inactive and repressive conformation.The NH3 treatment was thus applied to repress TH signaling by disrupting the TH pathway leading to an adverse outcome on retinal layer level. Repressed retinal development at both d2 and d5 with a 10- 25 % decrease of bipolar cell density was detected.
- Besson et al. (2020) further showed that treatment with chlorpyrifos reduced T3 levels and reduced bipolar cell density by 10%.
- Bhumika et al. (2014) found that lowering T3 signaling through exposure to different chemicals accelerates optic tectum reinnervation following optic nerve crush in zebrafish and that this is accompanied by a more rapid resolution of the inflammatory response. Unlike in mammals, full recovery of the damaged CNS is possible in adult fish and amphibians and, for instance, the optic nerve of fish can regenerate completely after injury. Adult zebrafish were exposed to 10 μM of iopanoic acid (IOP), which lowered intracellular T3 availability, or to 7 μM of the TH receptor β antagonist methylsulfonylnitrobenzoate (C1). Both treatments accelerated optic tectum (OT) reinnervation. At 7 days post injury (7 dpi) there was a clear increase in the biocytin labeled area in the OT following anterograde tracing as well as an increased immunostaining of Gap43, a protein expressed in outgrowing axons. This effect was attenuated by T3 supplementation to IOP-treated fish. ON crush induced limited cell death and proliferation at the level of the retina in control, IOP- and C1-treated fish.
Evidence from genetic knockdown and knockout studies:
- Houbrechts (2016) performed deiodinase (DIO) knockdown in zebrafish embryos and observed reduced eye size, disturbed retinal lamination and strong reduction in rods and all four cone types. DIO 1 and 2 are both responsible for converting T4 to the more active T3. Combined knockdown of DIO 1 and 2, leading to reduced T3 levels, altered the structure of the ganglion cell layer (GCL), making it wider and less dense. DIO3 deactivates T3 and defects were more prominent and persistent in D3-deficient fish with observations of marked disorganization across all retinal layers.
- Using genetic zebrafish experiments Duval and Allison (2018) investigated the role of the thyroid hormone receptor thrb in cone differentiation at different time points. Disrupting thrb activity via expression of a dominant negative thrb (dnthrb) at either early or late retinal development had differential outcomes on red cones (reduced abundance), versus UV and blue cones (increased abundance). The effects of thrb change through photoreceptor development, first promoting red cones and restricting UV cones, and later restricting UV and blue cones. Knockdown of thrb causes near-complete absence of red cones and an increase in UV cone abundance (by approximately 35%), whereas expression of dnthrb via heat shock at 52 hpf leads to increased UV (by 27%) and blue cone abundance (by 36%) relative to heat shocked nontransgenic siblings. Inducing dnthrb expression at other time points, including 24 hpf, 30 hpf, and 36 hpf, did not alter cone abundances as dramatically relative to controls (<20% change). This revealed an effect of thrb that is limited to later photoreceptor development: the endogenous receptor negatively regulates blue cone determination. In contrast, disrupting Thrb activity either early (with morpholino knock down) or late leads to more UV cones.
- Ng et al. (2010) showed in mice that knockout of the thyroid receptor, THRb2, results in important changes in the numbers of specific cone types in the retina and M opsins do not even appear at all. Knockout of a thyroid hormone receptor conceptually corresponds to decreased activation of the thyroid hormone receptor due to decreased T3 levels.
Other models of hypothyroidism:
- Gamborino (2000) analysed eye development in a rat model of congenital-neonatal hypothyroidism (HG), induced by combined chemical-surgical thyroidectomy. Histopathological analyses of the eyes of TH-deficient animals revealed decrease in photoreceptor and ganglion cell layer thickness, a delay in photoreceptor outer segment morphogenesis and significantly lower values for ganglion cell nuclear volumes and nuclear pore density.
indirect evidence:
Trimarchi et al. (2008) observed three waves of expression of components of the HPT-axis in specific locations in the retina in progenitor cells and photoreceptor cells during development of the chicken, indicating that thyroid hormones are required for normal retinal development and photoreceptor differentiation

Uncertainties and inconsistencies:
Several studies have shown molecular responses to hypothyroidism that are related to eye development (Bagci et al., 2015; Houbrechts et al., 2016; Baumann et al., 2019) but the exact molecular processes linking lower TH level to disturbances of the layers in the retina is not yet fully understood.
Both decreased as well as increased TH action has been shown to impact retinal development.
- For example, Ng et al. (2010) showed altered cone appearance in the retina following both DIO3 knockout (leading to hyperthyroidism) and THRb2 knockout (corresponding to hypothyroidism).
- Besson et al. (2020) used pharmacological treatments (T3 + iopanoic acid (IOP), NH3) to not only disrupt but also activate the TH signaling pathway. They used 10−6M T3 + (iopanoic acid) (T3 treatment) to achieve TH signal activation. Here, IOP was used as an inhibitor of deiodinase enzymes, following comparable work in mammals and amphibians, and as routinely used in fish to prevent the immediate degradation of injected T3. The combined treatment thus causes elevated T3 levels. Detected effects on retinal layers were elevated densities of bipolar cells at day 2 in surgeonfish.
- Suppressing TH signaling in retina dystrophy mouse models (a mouse model of retinal degeneration) seems to protect cone viability (Ma et al., 2014; 2016). The authors suggested that the impact of TH on cone survival is independent of its impact on cone opsin expression. The mechanism underlying the effect on cone viability has not been elucidated.
- Bhumika et al. (2014) showed accelerated reinnervation of the optic tectum after optic nerve crush in zebrafish that had been treated with IOP or a TR antagonist. B oth treatments cause hypothyroidism. Supplementation of T3 reduced the rate of reinnervation.
Another uncertainty lies in the systemic versus local changes in T3 levels. Although the assumed site of T3 decrease is assumed to be in the retinal layers itself, most fish early life stage studies only quantify whole body T3 levels which does not allow for making the distinction between systemic and local T3 levels.
Most knowledge comes from effects observed in developing organisms. There are some gaps in our knowledge about how TH levels affect the eyes of already fully developed organisms and/or whether they have similarly serious effects on the retinal layers. It can be assumed that the effects, if any, are weaker. Studies (Reider et al. 2014) found that layer thickness varied across ages suggesting that these retinal layers are differentially sensitive to for example MMI and/or that there are different critical periods of sensitivity of the retinal tissue.

Quantitative understanding:
There is no direct quantitative relation available at this point.

Feedback loops:
- One feedback loop mechanism could be triggered by iodine deficiency or inhibition of iodine uptake. It appears probably that the inhibition increases the secretion of Thyroid stimulating hormone, which could stimulate the expression of the NIS-transporter. This increase in TSH could shift the ratio in favour of T3.

Taxonomic applicability:
Life-stage applicability: Most studies on TH-regulated retinal structure are performed during vertebrate development. There is evidence of the impact of reduced T3 (caused by inhibition of thyroperoxidase) on retinal layer structure at 48, 66, 72, 96 and 120 hpf during zebrafish embryo-eleutheroembryo development (Baumann and others 2016; Komoike and others 2013; Reider and Connaughton 2014).
Taxonomic applicability: The visual system of the zebrafish follows the typical organisation of vertebrates and is often used as a model to study human eye diseases. Although there are some differences in eye structure between fish and mammals, it is plausible to assume that TH levels are important for healthy eye development across all vertebrates.
Sex applicability: Zebrafish are undifferentiated gonochorists since both sexes initially develop an immature ovary (Maack and Segner, 2003). Immature ovary development progresses until approximately the onset of the third week. Later, in female fish immature ovaries continue to develop further, while male fish undergo transformation of ovaries into testes. Final transformation into testes varies among male individuals, however finishes usually around 6 weeks post fertilization. Effects on retinal layers resulting from TH level changes during early development are therefore expected to be independent of sex.

References:
Baumann L, Ros A, Rehberger K, Neuhauss SCF, Segner H. 2016. Thyroid disruption in zebrafish (Danio rerio) larvae: Different molecular response patterns lead to impaired eye development and visual functions. Aquatic Toxicology 172:44-55.
Bagci E, Heijlen M, Vergauwen L, Hagenaars A, Houbrechts AM, Esguerra CV, Blust R, Darras VM, Knapen D. 2015. Deiodinase knockdown during early zebrafish development affects growth, development, energy metabolism, motility and phototransduction. PLOS One 10:e0123285.
Baumann L, Segner H, Ros A, Knapen D, Vergauwen L. 2019. Thyroid Hormone Disruptors Interfere with Molecular Pathways of Eye Development and Function in Zebrafish. International Journal of Molecular Sciences 20(7).
Besson, M., Feeney, W. E., Moniz, I., François, L., Brooker, R. M., Holzer, G., Metian, M., Roux, N., Laudet, V., & Lecchini, D. (2020). Anthropogenic stressors impact fish sensory development and survival via thyroid disruption. Nature Communications, 11(1). https://doi.org/10.1038/s41467-020-17450-8
Bhumika, S., & Darras, V. M. (2014). Role of thyroid hormones in different aspects of nervous system regeneration in vertebrates. General and Comparative Endocrinology, 203, 86–94. https://doi.org/10.1016/j.ygcen.2014.03.017
Duval, M. G., & Allison, W. T. (2018). Photoreceptor progenitors depend upon coordination of gdf6a, thrβ, and tbx2b to generate precise populations of cone photoreceptor subtypes. Investigative Ophthalmology and Visual Science, 59(15), 6089–6101. https://doi.org/10.1167/iovs.18-24461
Darras VM, Houbrechts AM, Van Herck SLJ. Intracellular thyroid hormone metabolism as a local regulator of nuclear thyroid hormone receptor-mediated impact on vertebrate development. Biochim Biophys Acta - Gene Regul Mech. 2015;1849(2):130-141. doi:10.1016/j.bbagrm.2014.05.004
Fini, J. B., le Mével, S., Palmier, K., Darras, V. M., Punzon, I., Richardson, S. J., Clerget-Froidevaux, M. S., & Demeneix, B. A. (2012). Thyroid hormone signaling in the Xenopus laevis embryo is functional and susceptible to endocrine disruption. Endocrinology, 153(10), 5068–5081. https://doi.org/10.1210/en.2012-1463
Gan, K. J., & Flamarique, I. N. (2010). Thyroid hormone accelerates opsin expression during early photoreceptor differentiation and induces opsin switching in differentiated TRα-expressing cones of the salmonid retina. Developmental Dynamics, 239(10), 2700–2713. https://doi.org/10.1002/dvdy.22392
Houbrechts AM, Delarue J, Gabriëls IJ, Sourbron J, Darras VM. Permanent deiodinase type 2 Deficiency strongly perturbs zebrafish development, growth, and fertility. Endocrinology. 2016;157(9):3668-3681. doi:10.1210/en.2016-1077
Komoike Y, Matsuoka M, Kosaki K. 2013. Potential Teratogenicity of Methimazole: Exposure of Zebrafish Embryos to Methimazole Causes Similar Developmental Anomalies to Human Methimazole Embryopathy. Birth Defects Research Part B-Developmental and Reproductive Toxicology 98(3):222-229.
Gamborino MJ, Sevilla-Romero E, Muñoz A, Hernández-Yago J, Renau-Piqueras J, Pinazo-Durán MD. Role of thyroid hormone in craniofacial and eye development using a rat model. Ophthalmic Res. 2001;33(5):283-291. doi:10.1159/000055682
Ma HW, Ding XQ. 2016. Thyroid hormone signaling and cone photoreceptor viability. Retinal Degenerative Diseases: Mechanisms and Experimental Therapy. 854:613-618.
Ma HW, Thapa A, Morris L, Redmond TM, Baehr W, Ding XQ. 2014. Suppressing thyroid hormone signaling preserves cone photoreceptors in mouse models of retinal degeneration. Proceedings of the National Academy of Sciences of the United States of America. 111(9):3602-3607.
Ng L, Lyubarsky A, Nikonov SS, Ma M, Srinivas M, Kefas B, St Germain DL, Hernandez A, Pugh EN, Jr., Forrest D. 2010. Type 3 deiodinase, a thyroid-hormone-inactivating enzyme, controls survival and maturation of cone photoreceptors. J Neurosci. 30(9):3347-3357.
Reider M, Connaughton VP. 2014. Effects of Low-Dose Embryonic Thyroid Disruption and Rearing Temperature on the Development of the Eye and Retina in Zebrafish. Birth Defects Research Part B-Developmental and Reproductive Toxicology 101(5):347-354.
Quesada-García A, Encinas P, Valdehita A, et al. Thyroid active agents T3 and PTU differentially affect immune gene transcripts in the head kidney of rainbow trout (Oncorynchus mykiss). Aquat Toxicol. 2016;174:159-168. doi:10.1016/j.aquatox.2016.02.016
Schmidt F and Braunbeck T. Alterations along the Hypothalamic-Pituitary-Thyroid Axis of the Zebrafish (Danio rerio ) after Exposure to Propylthiouracil. 2011. Journal of Thyroid Research. Volume 2011, Article ID 376243, 17 pages. doi:10.4061/2011/376243
Stinckens E, Vergauwen L, Blackwell BR, Anldey GT, Villeneuve DL, Knapen D. 2020. Effect of thyroperoxidase and deiodinase inhibition on anterior swim bladder inflation in the zebrafish. Environmental Science & Technology. 54(10):6213-6223.
Wang, W. Der, Hsu, H. J., Li, Y. F., & Wu, C. Y. (2017). Retinoic acid protects and rescues the development of zebrafish embryonic retinal photoreceptor cells from exposure to paclobutrazol. International Journal of Molecular Sciences, 18(1). https://doi.org/10.3390/ijms18010130
Walter KM, Miller GW, Chen XP, Yaghoobi B, Puschner B, Lein PJ. 2019. Effects of thyroid hormone disruption on the ontogenetic expression of thyroid hormone signaling genes in developing zebrafish (danio rerio). General and Comparative Endocrinology. 272:20-32.
Yu, Y., Hou, Y., Dang, Y., Zhu, X., Li, Z., Chen, H., Xiang, M., Li, Z., & Hu, G. (2021). Exposure of adult zebrafish (Danio rerio) to Tetrabromobisphenol A causes neurotoxicity in larval offspring, an adverse transgenerational effect. Journal of Hazardous Materials, 414, 125408. https://doi.org/https://doi.org/10.1016/j.jhazmat.2021.125408
Zhu, B., Zhao, G., Yang, L., & Zhou, B. (2018). Tetrabromobisphenol A caused neurodevelopmental toxicity via disrupting thyroid hormones in zebrafish larvae. Chemosphere, 197, 353–361. https://doi.org/10.1016/j.chemosphere.2018.01.080